RHEA:57040: aldehydo-D-apiose = D-apiofuranose

Left side:
- aldehydo-D-apiose [D-apiose]: CHEBI:16689; formula C5H10O5, charge 0; SMILES O=C[C@H](O)C(O)(CO)CO
Right side:
- D-apiofuranose: CHEBI:141215; formula C5H10O5, charge 0; SMILES OC[C@@]1(O)COC(O)[C@@H]1O
Reaction SMILES (left to right): O=C[C@H](O)C(O)(CO)CO>>OC[C@@]1(O)COC(O)[C@@H]1O
Status: approved, chemically balanced.
Comment: The reaction can occur spontaneously. Intramolecular cyclic hemiacetal reaction.

Literature: PMID:29867142
